Ortholog: type III secretion inner rod protein HrpB2
KEGG ortholog K18374
Symbol: hrpB2

Modules
Xanthomonas spp. pathogenicity signature, T3SS and effectors (M00660)

Functional classification
KEGG Orthology (KO) > Brite Hierarchies > Protein families: signaling and cellular processes > Secretion system
Secretion system > Type III secretion system > Type III secretion related proteins

References
Rossier O et al. HrpB2 and HrpF from Xanthomonas are type III-secreted proteins and essential for pathogenicity and recognition by the host plant. Mol Microbiol 38:828-38 (2000) doi:10.1046/j.1365-2958.2000.02173.x
